A KEGG ortholog group

Functional classification
- KEGG Orthology (KO) > Brite Hierarchies > Protein families: signaling and cellular processes > Prokaryotic defense system
- Prokaryotic defense system > CRISPR-Cas system > Type I CRISPR-Cas system > Subtype I-A factors

The ortholog described above: CRISPR-associated protein Cas5a/b/c
KEGG ortholog K19089
Symbol: cas5a_b_c

Cross-references
- COG: COG1688

References
- Lintner NG et al. Structural and functional characterization of an archaeal clustered regularly interspaced short palindromic repeat (CRISPR)-associated complex for antiviral defense (CASCADE). J Biol Chem 286:21643-56 (2011) doi:10.1074/jbc.M111.238485
